CPX-1288
Saccharomyces cerevisiae S288C, Gene Ontology annotations (SGD)

Regulator gene: S000218170

Targets (1):
- DMC1 (S000000981), recombinase DMC1: target of enzyme regulator activity, direct assay, PMID 39275989
